Liprin
Organism: Homo sapiens
Source: UniProt family, family

Members (6):
PPFIA1, PPFIA2, PPFIA3, PPFIA4, PPFIBP1, PPFIBP2